Cartilage morphogenesis enabled by cachd1 Drer
Organism: Danio rerio
Type: Gene Ontology causal activity model

Activities:
1. activity of cachd1 [PMID 38158856]
   is causally upstream of or within cartilage morphogenesis [PMID 38158856]

Gene products: cachd1